Caption: Effect of miR-300 on TGF-β signaling pathway. Kyoto Encyclopedia of Genes and Genomes (KEGG) analysis was used to identify the putative targets (yellow) for miR-300.
Paper: MicroRNA signature of cis-platin resistant vs. cis-platin sensitive ovarian cancer cell lines. Smriti Kumar, et al. J Ovarian Res. 2011;4:17-17. PMC3205057, F5
Pathway figure: Effect of miR-300 on TGFB signaling pathway
